Regulation of key components of the Wnt signaling pathway by proinflammatory cytokines, reconstructed from the rheumatoid arthritis gene network in the ANDSystem knowledge base
Searching for biological processes as targets
for rheumatoid arthritis targeted therapy with ANDSystem,
an integrated software and information platform. E.L. Mishchenko, et al. Vavilovskii Zhurnal Genet Selektsii. 2025 Dec;29(7). PMC12795834, F1

Proinflammatory cytokines are highlighted with green frames; components of the positive feedback regulatory loop are indicated with bold arrows; and the DKK1 gene and its encoded protein Dickkopf-1 (DKK1) – an inhibitor of the canonical Wnt pathway – are shown in blue frames

Text mining of the figure suggests these Homo sapiens genes: DVL2, WNT1, DKK1, GSK3B
